Reaction: uracil (CHEBI:17568) + NADPH(4-) (CHEBI:57783) + hydron (CHEBI:15378) => 5,6-dihydrouracil (CHEBI:15901) + NADP(3-) (CHEBI:58349)

Catalytic residues:
- Lys709 (Lys709 in PDB 1h7x chain C, CATH 3.20.20.70): electrostatic stabiliser
- Lys574 (Lys574 in PDB 1h7x chain C, CATH 3.20.20.70): electrostatic stabiliser
- Cys671 (Ala671 in PDB 1h7x chain C, CATH 3.20.20.70): proton acceptor, proton donor

Mechanism proposal 1 (rating 3 of 3): The enzyme uses electrons from NADPH to reduce the uracil substrate. However, the electrons are not passed directly to uracil but instead are transferred from NADPH to FAD and then from FAD to FMN. Finally the FMN acts as a nucleophile to transfer a hydride ion to the double bond of the uracil. This creates a transient carbanion at the second carbon of the double bond, allowing protonation by Cys 671 to occur, completing the reaction.
Step 1. Binding of NADPH results in a conformational change which facilitates the transfer of a hydride from its pro-S position to the re-face of FAD at N5. Following this step two single electron transfers then occur via the FeS clusters to FMN.
Step 2. The reduction of uracil occurs in two steps with hydride transfer from reduced FMN to C6 first. The reduced FMN is stabilised by Lys709 and Lys574 but it is not know whether a formal proton transfer occurs or just electrostatic interactions used. The intermediate enolate formed is stabilised by delocalisation of electrons.
Step 3. Cys671 acts as a general acid to protonate C5, forming the product.
Step 4. In an inferred reaction step Cys671 is reprotonated to regenerate the native state of the enzyme.
Chemical components: michael addition, inferred reaction step, overall product formed, native state of enzyme regenerated, hydride transfer, cofactor used, overall reactant used, proton transfer
References: (PMID:9860876); (PMID:11179210); (PMID:15450176)

The enzyme is dihydropyrimidine dehydrogenase (NADP+) (EC 1.3.1.2), M-CSA entry 800. Reference protein: DPYD (Q28943) of Sus scrofa (Pig).
Mammalian dihydropyrimidine dehydrogenase catalyses the reduction of uracil or thymine to dihydrouracil or dihydrothymine respectively. This reaction represents an important step in the pathway of pyrimidine degradation in cells, but is particularly important to medicine because the anticancer drug 5-flourouracil, though shown to be effective, is also a substrate for this enzyme, thus its effectiveness is reduced. The development of specific inhibitors is therefore paramount in order to reduce the cost and side effects of treatment with this drug.
